Organism: Nitrosospira multiformis (strain ATCC 25196 / NCIMB 11849 / C 71)

Sub-pathway: L-leucine from 3-methyl-2-oxobutanoate
Step 1 of 4: 2-isopropylmalate synthase, gene leuA (Nmul_A0453), UniProt Q2YBW0, EC 2.3.3.13
  3-methyl-2-oxobutanoate + acetyl-CoA + H2O = (2S)-2-isopropylmalate + CoA + H(+) [RHEA:21524]
  Cofactors: Mn(2+)
  Location: Cytoplasm
  Function: Catalyzes the condensation of the acetyl group of acetyl-CoA with 3-methyl-2-oxobutanoate (2-ketoisovalerate) to form 3-carboxy-3-hydroxy-4-methylpentanoate (2-isopropylmalate).
  Evidence for the pathway: by sequence model
Step 3 of 4: 3-isopropylmalate dehydrogenase, gene leuB (Nmul_A1918), UniProt Q2Y7Q8, EC 1.1.1.85
  (2R,3S)-3-isopropylmalate + NAD(+) = 4-methyl-2-oxopentanoate + CO2 + NADH [RHEA:32271]
  Cofactors: Mg(2+), Mn(2+)
  Location: Cytoplasm
  Function: Catalyzes the oxidation of 3-carboxy-2-hydroxy-4-methylpentanoate (3-isopropylmalate) to 3-carboxy-4-methyl-2-oxopentanoate. The product decarboxylates to 4-methyl-2 oxopentanoate.
  Evidence for the pathway: by sequence model

Pathway: L-leucine biosynthesis (amino-acid biosynthesis) in Nitrosospira multiformis (strain ATCC 25196 / NCIMB 11849 / C 71).
